lincomycin A biosynthesis

Source: MetaCyc pathway diagram

Identifier: PWY-6955

Processes:
1. L-dopa + O2 => 2,3-seco-dopa + H+
   catalysed by: L-dopa 2,3-dioxygenase
2. 2,3-seco-dopa => (4Z)-4-[(2E)-3-carboxylato-3-hydroxyprop-2-en-1-ylidene]-3,4-dihydro-2H-pyrrole-2-carboxylate + H2O + H+
3. H+ + (4Z)-4-[(2E)-3-carboxylato-3-hydroxyprop-2-en-1-ylidene]-3,4-dihydro-2H-pyrrole-2-carboxylate => 4-[(1Z)-3-carboxylato-3-oxoprop-1-en-1-yl]-2,3-dihydro-1H-pyrrole-2-carboxylate
4. 4-[(1Z)-3-carboxylato-3-oxoprop-1-en-1-yl]-2,3-dihydro-1H-pyrrole-2-carboxylate => 3-propylidene-Δ 1-pyrroline-5-carboxylate
5. 3-propylidene-Δ 1-pyrroline-5-carboxylate => 4-propyl-L-proline
6. methylthiolincosamide + 4-propyl-L-proline => N-demethyllincomycin + H2O
7. SAM + N-demethyllincomycin => SAH + H+ + lincomycin A
   catalysed by: LmbJ
8. O2 + 2 tyr => 2 L-dopa
   catalysed by: tyrosinase (inhibited by O2, phenylthiourea, diethyldithiocarbamate); L-tyrosine monooxygenase; tyrosinase (needs or is activated by sodium dodecyl sulfate); tyrosinase; tyrosinase (subunit 2 tyrosinase, subunit 1 tyrosinase) (needs or is activated by Cu2+) (inhibited by 2-mercaptobenzothiazole, tropolone)
